SLCO1B1 inhibitor
KEGG drug group DG02865

[Class]
Transporter inhibitor

[Members]
D02554  Rifaximin (JAN/USAN/INN)  <JP/US>
D10593  Roxadustat (JAN/USAN/INN)  <JP>
D00334  Gemfibrozil (JAN/USP/INN)  <US>
Rifampicin
D00211  Rifampin (USP); Rifampicin (JP19/INN)  <JP/US>
D08479  Rifampicin sodium
Ensitrelvir
D12619  Ensitrelvir (USAN/INN)
D12353  Ensitrelvir fumarate (USAN); Ensitrelvir fumaric acid (JAN)  <JP>
D09012  Telaprevir (JAN/USAN/INN)
Simeprevir
D10081  Simeprevir (JAN/USAN)
D10469  Simeprevir sodium (JAN)
D10093  Asunaprevir (JAN/USAN)
D10582  Dasabuvir, ombitasvir, paritaprevir and ritonavir
D10745  Ombitasvir, paritaprevir and ritonavir
D10827  Sofosbuvir and velpatasvir  <JP/US>
D11014  Glecaprevir and pibrentasvir  <JP/US>
D10882  Daclatasvir, asunaprevir and beclabuvir
D10832  Darunavir and cobicistat  <JP/US>
D10753  Atazanavir and cobicistat  <US>
D11382  Darunavir, cobicistat, emtricitabine and tenofovir alafenamide  <JP/US>
D10801  Letermovir (JAN/USAN/INN)  <JP/US>
Belumosudil
D11815  Belumosudil (USAN)
D11816  Belumosudil mesylate (USAN); Belumosudil mesilate (JAN)  <JP/US>
Temsavir
D10734  Temsavir (USAN/INN)
D10707  Fostemsavir (USAN)
D10708  Fostemsavir tromethamine (USAN)  <US>
